Relations of Homo sapiens SORD2P in Comparative Toxicogenomics Database, through Pathway Commons

SORD2P is affected by O-methyleugenol [PMID 32234424]; benzo[a]pyrene [PMID 32234424]; doxorubicin [PMID 29803840]; temozolomide [PMID 31758290].